Reaction: DNA containing thymine glycol = thymine glycol + DNA
Not balanced or not checked.
Compounds:
- DNA containing thymine glycol (MNXM167656; sabiorkM:29689)
- thymine glycol (MNXM22079; chebi:29128), C5H8N2O4, charge 0, SMILES CC1(O)C(=O)NC(=O)NC1O
- DNA (MNXM634; keggC:C00039), C15H25O13P2*3, charge 0, SMILES [*][C@H]1C[C@H](OP(=O)(O)OC[C@H]2O[C@@H]([*])C[C@@H]2OP(=O)(O)OC[C@H]2O[C@@H]([*])C[C@@H]2O)[C@@H](CO)O1

The same reaction in each source database:
- SABIO-RK: DNA containing thymine glycol = DNA + Thymine glycol

Names: DNA-(apurinic or apyrimidinic site) lyase
EC numbers: 4.2.99.18 (DNA-(apurinic or apyrimidinic site) lyase)
Source identifiers: SABIO-RK 13985
MetaNetX MNXR132517
